MNXR163786: GDP-alpha-D-mannose:bis(myo-inositol)-1,3'-phosphate 2-beta-D-mannosyltransferase

Reaction: GDP (MNXM1103285) + 2-O-(beta-D-Mannosyl)-bis(myo-inositol) 1,3'-phosphate (MNXM814737) = GDP-alpha-D-mannose (MNXM1104188) + bis(myo-inositol) 1,3'-phosphate (MNXM18842)
Mass and charge balanced.
Compounds:
- GDP (MNXM1103285; chebi:58189), C10H12N5O11P2, charge -3, SMILES NC1=NC2=C(N=CN2[C@@H]2O[C@H](COP(=O)([O-])OP(=O)([O-])[O-])[C@@H](O)[C@H]2O)C(=O)N1
- 2-O-(beta-D-Mannosyl)-bis(myo-inositol) 1,3'-phosphate (MNXM814737; keggC:C22090), C18H33O19P, charge 0, SMILES O=P(O)(O[C@@H]1[C@H](O)[C@H](O)[C@@H](O)[C@H](O)[C@H]1O)O[C@@H]1[C@@H](O)[C@H](O)[C@@H](O)[C@H](O)[C@@H]1O[C@@H]1O[C@H](CO)[C@@H](O)[C@H](O)[C@@H]1O
- GDP-alpha-D-mannose (MNXM1104188; chebi:57527), C16H23N5O16P2, charge -2, SMILES NC1=NC2=C(N=CN2[C@@H]2O[C@H](COP(=O)([O-])OP(=O)([O-])O[C@H]3O[C@H](CO)[C@@H](O)[C@H](O)[C@@H]3O)[C@@H](O)[C@H]2O)C(=O)N1
- bis(myo-inositol) 1,3'-phosphate (MNXM18842; chebi:142886), C12H22O14P, charge -1, SMILES O=P([O-])(O[C@@H]1[C@H](O)[C@H](O)[C@@H](O)[C@H](O)[C@H]1O)O[C@@H]1[C@@H](O)[C@H](O)[C@@H](O)[C@H](O)[C@@H]1O
EC numbers: 2.4.1.361 (GDP-mannose:di-myo-inositol-1,3'-phosphate beta-1,2-mannosyltransferase)

The same reaction in each source database:
- KEGG R12339 (GDP-alpha-D-mannose:bis(myo-inositol)-1,3'-phosphate 2-beta-D-mannosyltransferase): GDP-mannose + Bis(myo-inositol) 1,3'-phosphate <=> GDP + 2-O-(beta-D-Mannosyl)-bis(myo-inositol) 1,3'-phosphate
